Kinetic measurements of one enzymatic reaction
Arabidopsis thaliana: alcohol dehydrogenase (EC 1.1.1.1).
  - forward direction; recombinant; pH 10, 25 °C; concentration(NAD+) 0.0024 M, Km(Geraniol) 0.0008 M, kcat/Km(Geraniol) 2.5e+04 M^-1 s^-1, kcat 20 s^-1
Arabidopsis thaliana: alcohol dehydrogenase (EC 1.1.1.1), ADH2 (Q96533). Source: Enhanced formaldehyde detoxification by overexpression of glutathione-dependent formaldehyde dehydrogenase from Arabidopsis (PMID 12913179).
  - forward direction
  values for wildtype, pH 10.0, 25.0 °C: Km(Geraniol) 0.0008 M, kcat(Geraniol) 20 s^-1, kcat/Km(Geraniol) 2.5e+04 M^-1 s^-1
  values for wildtype, pH 7.5, 25.0 °C: kcat/Km(Geraniol) 666.7 M^-1 s^-1

Reaction: NAD+ + Geraniol <-> NADH + H+ + Geranial (SABIO-RK)